St6galnac6 (Alpha-N-acetylgalactosaminide alpha-2,6-sialyltransferase 6, Q9JM95), Mus musculus

Lipid metabolism enzyme curated in SwissLipids (SLP:000000778). Curated reactions: 3.

- Ganglioside GM1b (d18:1) + CMP-N-acetyl-beta-neuraminate => Ganglioside GD1a alpha (d18:1) + CMP(2-) + H+ [RHEA:41969]
- CMP-N-acetyl-beta-neuraminate + Ganglioside GD1a (d18:1) => Ganglioside GT1a alpha (d18:1) + H+ + CMP(2-) [RHEA:41973]
- CMP-N-acetyl-beta-neuraminate + Ganglioside GT1b (d18:1) => Ganglioside GQ1b alpha (d18:1) + CMP(2-) + H+ [RHEA:41977]